7 alpha-hydroxy-4-cholesten-3-one
Homo sapiens, Comparative Toxicogenomics Database, MeSH C002656

Interactions in context:
- AKR1D1 gene mutant form inhibits the reaction [AKR1D1 protein results in increased metabolism of 7 alpha-hydroxy-4-cholesten-3-one] (PMID 21185810, 21185810)
- [AKR1D1 protein co-treated with NADP] results in increased reduction of 7 alpha-hydroxy-4-cholesten-3-one (PMID 25500266)
